Caption: Diagram of the biochemical pathway of silage fermentation
Paper: Advancements in the Research and Application of Whole-Plant Maize Silage for Feeding Purposes. Xuelei Zhang, et al. Animals (Basel). 2025 Jul;15(13). PMC12248718, F2
Pathway figure: Advancements in the Research and Application of Whole-Plant Maize Silage for Feeding Purposes
